Oral dryness related symptoms in radiation-treated head and neck cancer patients: a pilot study of oral microbiome composition and function
Oral dryness related symptoms in radiation-treated head and neck cancer patients: a pilot study of oral microbiome composition and function. Jean-Luc C. Mougeot, et al. BMC Microbiol. 2026;26(NA). PMC13069825, F1

Overall Bioinformatic Analytical PipelineAnalytical design comparing microbial composition changes including subjective increasing 1 xerostomia and 2 dysgeusia scores over an 18-month period prior to and post-radiation in a cohort of head and neck cancer (HNC) patients. Comparisons included the longitudinal comparisons (Baseline sampling (BL) vs. 18-month (18 m) sampling for subjective 1 xerostomia and 2 dysgeusia ‘high’ and ‘low’ scoring and cross-sectional comparisons at each timepoint (BL and 18 m) comparing ‘high’ vs. low’ subjective scores. 1a and 2a Alpha (α)-diversity significance was determined via Mann–Whitney U-test and beta (β)-diversities were determined via PERMANOVAs using Bray–Curtis dissimilarity matrices, squared-root transformed and 9,999 permutations. 1b and 2b Pylogenetic Investigation of Communities by Reconstruction of Unobserved States (PiCrust2) software was used to infer predicted pathways from V1-V3 sequencing data. Microbiome Multivariable Associations with Linear Models (MaAsLin2) was used to determine associations between timepoint and the subjective scoring of xerostomia and dysgeusia from 3a. microbial and 1c and 2c. pathway profiles. Receiver Operating Characteristic (ROC) curve analysis was used to determine potential dysgeusia and xerostomia biomarkers from significant 3b MaAsLin2 taxa
